Common mechanisms of developmental regulation by miRNAs
microRNAs as Developmental Regulators. Kathryn N. Ivey, et al. Cold Spring Harb Perspect Biol. 2015 Jul;7(7):a008144. PMC4484971, F2

Common mechanisms of developmental regulation by miRNAs. (A) miRNAs modulate proliferation of differentiating cells by targeting either positive or negative cell-cycle regulators. (B) miRNAs act in regulatory loops to ensure complete commitment to specific cell lineages during development. (C) Multiple lineage-promoting miRNAs can converge on a single pathway to cooperatively regulate cell fate. (D) miRNAs act in regulatory loops with self-renewal genes to maintain the balance between progenitor cells and their differentiated progeny. (Adapted from .)
